enabled by rpl18 Drer
Organism: Danio rerio
Type: Gene Ontology causal activity model

Activities:
1. activity of rpl18 [PMID 32075953]
   is causally upstream of or within erythrocyte maturation [PMID 32075953]

Gene products: rpl18